Melatonin
KEGG compound C01598
Also called: N-Acetyl-5-methoxytryptamine

[Properties]
- Formula: C13H16N2O2
- Exact mass: 232.1212
- Mol weight: 232.28

[Reactions]
- S-Adenosyl-L-methionine + N-Acetylserotonin <=> S-Adenosyl-L-homocysteine + Melatonin (R03130, EC 2.1.1.4)
- Melatonin + Oxygen <=> Formyl-N-acetyl-5-methoxykynurenamine (R03628, EC 1.13.11.52)
- Melatonin + [Reduced NADPH---hemoprotein reductase] + Oxygen <=> 6-Hydroxymelatonin + [Oxidized NADPH---hemoprotein reductase] + H2O (R03629, EC 1.14.14.1)

[Pathways]
- Tryptophan metabolism (map00380)
- Metabolic pathways (map01100)
- Biosynthesis of secondary metabolites (map01110)
- Neuroactive ligand-receptor interaction (map04080)
- Circadian entrainment (map04713)

[Modules]
- Melatonin biosynthesis, animals, tryptophan => serotonin => melatonin (M00037)
- Melatonin biosynthesis, plants, tryptophan => serotonin => melatonin (M00936)

[Classification]
- Compounds with biological roles > Hormones and transmitters > Other hormones > Melatonin
- Phytochemical compounds > Alkaloids > Alkaloids derived from tryptophan and anthranilic acid > Indole alkaloids

[Comment]
- Same as: D08170

[Cross-references]
- CAS: 73-31-4
- PubChem: 4752
- PDB-CCD: ML1[PDBj]
- NIKKAJI: J5.258B
